Curated chemical-gene interactions, Comparative Toxicogenomics Database
Organism: Xenopus laevis

The compound results in decreased activity of protein:
- ALDH1A1 (PMID 16603817)

Compound: Calcium (MeSH D002118)
